Organism: Homo sapiens
Category: Drug Action

Summary
Enoxaparin is a heparin with a low molecular weight, it is usually administered either by subcutaneous or intravenous injection. It has an immediate onset of action, it binds to antithrombin III, inhibiting factor Xa ceasing the conversion of prothrombin to thrombin. Without thrombin fibrinogen cannot convert to fibrin to form a clot this prevents blood clot events from occurring. Enoxaparin is metabolized by the liver through depolymerization and desulfation to lower molecular weight metabolites. It is eliminated by the kidneys and generally has a half-life of 4 hours. If too much is administered a hemorrhage can occur, this overdose can be neutralized with a protamine sulfate solution equal to the dose of enoxaparin given. Enoxaparin can interact with some herbs and supplements, avoid those with anticoagulant and antiplatelet activity such as garlic, ginger, bilberry, danshen, piracetam and ginkgo biloba.

Proteins
Antithrombin-III (SERPINC1, P01008); Coagulation factor X (F10, P00742); Prothrombin (F2, P00734); Fibrinogen alpha chain (FGA, P02671); Fibrinogen beta chain (FGB, P02675); Fibrinogen gamma chain (FGG, P02679)

Compounds and other labels in the diagram
Calcium; Enoxaparin; Inhibition

References
PMID 11927128, PMID 8703665, PMID 21470072, PMID 6688357, PMID 2990550, PMID 14702039, PMID 6298709, PMID 6572945, PMID 8476848, PMID 1902434, PMID 3768336, PMID 15489334

Pathway: Enoxaparin Prothrombin Anticoagulation Action Pathway (SMP0126448)